A compound

[Properties]
- Formula: C16H14O6
- Exact mass: 302.0790
- Mol weight: 302.28

[Classification]
- Lipids > PK  Polyketides > PK12 Flavonoids > PK1210 Neoflavonoids

This compound is Haematoxylin.
KEGG compound C09931
Also called: Natural Black 1; C.I. 75290

[Cross-references]
- CAS: 517-28-2
- PubChem: 12117
- LIPIDMAPS: LMPK12100063
- KNApSAcK: C00002993
- NIKKAJI: J237.301G
